A KEGG ortholog group

## Functional classification
* KEGG Orthology (KO) > Not Included in Pathway or Brite > Poorly characterized > Function unknown

Name of this ortholog: uncharacterized protein
KEGG ortholog K07161

## Genes in model organisms
* Mycobacterium tuberculosis H37Rv: Rv0368c, Rv2425c

## Cross-references
* COG: COG3552
